Organism: Homo sapiens

Receptors in cell-cell communication lists:
CD81 (CD81 antigen): listed by Cellinker (via LIANA)
FCER2 (Low affinity immunoglobulin epsilon Fc receptor): listed by ConnectomeDB2025; most lists have ligand and receptor the other way round; PMID 1386409
ILDR1 (Immunoglobulin-like domain-containing receptor 1): listed by Cellinker (via LIANA)

Ligand: CR2
Protein name: Complement receptor type 2